Organism: Photorhabdus laumondii subsp. laumondii (strain DSM 15139 / CIP 105565 / TT01) (Photorhabdus luminescens subsp. laumondii)

Sub-pathway: NH(3) and pyruvate from D-alanine
Step 1 of 1: D-amino acid dehydrogenase, gene dadA (plu2561), UniProt Q7N3Z6, EC 1.4.99.-
  a D-alpha-amino acid + A + H2O = a 2-oxocarboxylate + AH2 + NH4(+) [RHEA:18125]
  Cofactors: FAD
  Function: Oxidative deamination of D-amino acids.

Pathway: D-alanine degradation (amino-acid degradation) in Photorhabdus laumondii subsp. laumondii (strain DSM 15139 / CIP 105565 / TT01) (Photorhabdus luminescens subsp. laumondii).
